Reaction: Acetyl-CoA + UDP-N-acetylbacillosamine <-> Coenzyme A + UDP-N,N'-diacetylbacillosamine (SABIO-RK)

Bacillus subtilis: UDP-N-acetylbacillosamine N-acetyltransferase (EC 2.3.1.203), epsM (P71063). Source: EpsM from Bacillus subtilis 168 has UDP-2,4,6-trideoxy-2-acetamido-4-amino glucose acetyltransferase activity in vitro (PMID 30314705).
  UDP-N-acetylbacillosamine + Acetyl-CoA => Coenzyme A + UDP-N,N'-diacetylbacillosamine